Regulon: SMb20717 regulon
Species: Rhizobium leguminosarum bv. viciae 3841
Database: RegPrecise 3
Biological process: Sugar utilization
Regulator family: LacI
Regulator locus tag: RL4175
Regulog: SMb20717 - Rhizobiales
Regulator type: Transcription factor
Regulation mode: repressor
Size: 4 genes in 2 operons
Method: comparative genomics reconstruction; positions are relative to the first gene's start codon

Regulated operons:
- SMb20717. Sites: CTATGTAAACCTTTACATAC at -130 (score 6.2); TCGTGTAAAGGTTTACATCG at -109 (score 5.8). Genes: SMb20717 (RL4175): Transcriptional regulator, LacI family.
- SMb20718-SMb20719-SMb20720. Sites: CGATGTAAACCTTTACACGA at -80 (score 5.8); GTATGTAAAGGTTTACATAG at -59 (score 6.2). Genes: SMb20718 (RL4174): Sugar ABC transporter, ATP-binding protein; SMb20719 (RL4173): Sugar ABC transporter, inner membrane protein; SMb20720 (RL4172): Sugar ABC transporter, substrate-binding protein.
